Coronaviridae RNA-directed RNA polymerase
KEGG ortholog K25021
Symbol: nsp12
EC: 2.7.7.48

Pathways
* Viral genome structure (map03230)
* Viral replication (map03240)
* Virion - Coronavirus (map03262)
* Coronavirus disease - COVID-19 (map05171)

Functional classification
* KEGG Orthology (KO) > Brite Hierarchies > Viral protein families > Viral proteins
* Enzymes > 2. Transferases > 2.7  Transferring phosphorus-containing groups > 2.7.7  Nucleotidyltransferases > 2.7.7.48  RNA-directed RNA polymerase
* Viral proteins > +ssRNA viruses > Coronavirus

Cross-references
* GO: 0003968

References
* Yoshimoto FK. The Proteins of Severe Acute Respiratory Syndrome Coronavirus-2 (SARS CoV-2 or n-COV19), the Cause of COVID-19. Protein J 39:198-216 (2020) doi:10.1007/s10930-020-09901-4
